Gbeta1-gamma2 (GNB1-GNG2) activation of GIRK2 (KCNJ6) inwardly rectifying potassium channel (Human)
GO-CAM causal activity model. Organism: Homo sapiens.
Created with GO AI HUB.

Steps, upstream to downstream:
1. potassium channel regulator activity, enabled by G-protein beta/gamma-subunit complex (made of GNB1, GNG2) [experimental: PMID 23739333]
   input: KCNJ6 [GO_REF:0000024]
   occurs in: plasma membrane [PMID 23739333]
   part of: G protein-coupled receptor signaling pathway [PMID 23739333]
   directly positively regulates (+) step 2 (KCNJ6 G-protein activated inward rectifier potassium channel activity) [sequence similarity: GO_REF:0000024]
2. G-protein activated inward rectifier potassium channel activity, enabled by KCNJ6 [sequence similarity: GO_REF:0000024]
   occurs in: plasma membrane [GO_REF:0000024]
   part of: potassium ion transmembrane transport [GO_REF:0000024]

Gene products: GNB1, GNG2, KCNJ6